Organism: Shewanella sp. (strain MR-4)

Member: Cytochrome c-552, gene nrfA (Shewmr4_0659), UniProt Q0HMH8, EC 1.7.2.2
  6 Fe(III)-[cytochrome c] + NH4(+) + 2 H2O = 6 Fe(II)-[cytochrome c] + nitrite + 8 H(+) [RHEA:13089]
  Cofactors: Ca(2+), heme c
  Location: Periplasm
  Evidence for the pathway: by sequence model

Pathway: nitrate reduction (assimilation) (nitrogen metabolism) in Shewanella sp. (strain MR-4).
